A KEGG ortholog group

Name of this ortholog: serine protease 53
KEGG ortholog K25708
Symbol: PRSS53
EC: 3.4.21.-

Genes in model organisms:
  Homo sapiens (human): PRSS53
  Mus musculus (house mouse): Prss53
  Rattus norvegicus (rat): Prss53
